Schematic signaling pathway mediated by the L-CBM complex in T and B lymphocytes.Notes: The L-CBM complex acts in the canonical NFKB (p65/p50, cRel/p50) activation pathway mediated by IKKB downstream of TCRs and BCRs
L-CBM signaling in lymphocyte development and function. Hiromitsu Hara, et al. J Blood Med. 2010;1:93-104. PMC3262331, F2

Schematic signaling pathway mediated by the L-CBM complex in T and B lymphocytes.Notes: The L-CBM complex acts in the canonical NF-κB (p65/p50, cRel/p50) activation pathway mediated by IKKβ downstream of TCRs and BCRs. L-CBM also controls the JNK, particularly JNK2, activation pathway through antigen receptors, leading to c-JUN activation. Upon antigen receptor stimulation, PKCθ in T cells and PKCβ in B cells phosphorylate CARMA1 in the PRD region (see ), enabling the formation and membrane recruitment of the L-CBM complex. IKKβ positively and negatively regulates L-CBM signaling. These signaling events are regulated by the recruitment of signaling components to specific membrane domains, such as lipid rafts, after receptor triggering. In MZ B cells, L-CBM mediates signals for canonical NF-κB activation through TLR4-Myd88. L-CBM also mediates signals for noncanonical NF-κB (RelB/p52) activation mediated by NIK and IKKα downstream of the BAFF receptor (BAFF-R), which regulates the survival of MZ B cells.

Automatic matches of the figure's words to Homo sapiens gene names (unchecked): TLR4, MYD88, BCR, BCL10, MALT1, TRAF6, RELB, 108348016
